Uimc1 (MGI:MGI:103185)
Organism: Mus musculus
Type: Gene Ontology causal activity model

Annotated activities:
- Uimc1 has nuclear receptor binding [PMID 7760852]